Glycogen biosynthesis in Aspergillus nidulans (strain FGSC A4 / ATCC 38163 / CBS 112.46 / NRRL 194 / M139) (Emericella nidulans)

Class: Glycan biosynthesis

Member: 1,4-alpha-glucan-branching enzyme, gene be1, UniProt Q9Y8H3, EC 2.4.1.18
  Transfers a segment of a (1->4)-alpha-D-glucan chain to a primary hydroxy group in a similar glucan chain.
  Location: Cytoplasm
  Function: Glycogen-branching enzyme participates in the glycogen biosynthetic process along with glycogenin and glycogen synthase. Generates alpha-1,6-glucosidic branches from alpha-1,4-linked glucose chains, to increase solubility of the glycogen polymer.
  Evidence for the pathway: by similarity
